4-Hydroxycoumarin
KEGG compound C20414

## Properties
* Formula: C9H6O3
* Exact mass: 162.0317
* Mol weight: 162.14

## Reactions
* Malonyl-CoA + 2-Hydroxybenzoyl-CoA <=> 2 CoA + 4-Hydroxycoumarin + CO2 (R10173, EC 2.3.1.208)

## Cross-references
* CAS: 1076-38-6
* PubChem: 163312151
* PDB-CCD: 4HC[PDBj]
